EC 2.3.2.15, glutathione gamma-glutamylcysteinyltransferase (SABIO-RK enzyme)
Other names: glutathione:poly(4-glutamyl-cysteinyl)glycine 4-glutamylcysteinyltransferase; phytochelatin synthase; gamma-glutamylcysteine dipeptidyl transpeptidase
Class: Transferases > Acyltransferases > Aminoacyltransferases

Reactions measured:
- Reduced glutathione + [Glu(-Cys)]n-Gly <-> Glycine + [Glu(-Cys)]n+1-Gly
- [Glu(-Cys)]n-Gly + S-(Gluthathionyl)-bimane <-> Glycine + S-Bimane-[Glu(-Cys)]n+1-Gly